A human gene variant entry

## Variations
  mutations; OmimVar: 172480

## Networks
  Glycine, serine and arginine metabolism (nt06033)

## Diseases
  Phosphoserine phosphatase deficiency (H02116)

Name of this variant: PSPH deficiency
KEGG variant 5723v1, Homo sapiens
Type: Loss of function
Gene: PSPH  phosphoserine phosphatase

## References
  Vincent JB et al. Phosphoserine phosphatase (PSPH) gene mutation in an intellectual disability family from Pakistan. Clin Genet 87:296-8 (2015) doi:10.1111/cge.12445
